Organism: Bacteroides fragilis (strain ATCC 25285 / DSM 2151 / CCUG 4856 / JCM 11019 / LMG 10263 / NCTC 9343 / Onslow / VPI 2553 / EN-2)

Sub-pathway: N-formimidoyl-L-glutamate from L-histidine
Step 3 of 3: Imidazolonepropionase, gene hutI (BF3968), UniProt Q5L8E4, EC 3.5.2.7
  4-imidazolone-5-propanoate + H2O = N-formimidoyl-L-glutamate [RHEA:23660]
  Cofactors: Zn(2+), Fe(3+)
  Location: Cytoplasm
  Evidence for the pathway: by sequence model

Pathway: L-histidine degradation into L-glutamate (amino-acid degradation) in Bacteroides fragilis (strain ATCC 25285 / DSM 2151 / CCUG 4856 / JCM 11019 / LMG 10263 / NCTC 9343 / Onslow / VPI 2553 / EN-2).
